Figueredo2013/3 - immunointeraction full model (BioModels BIOMD0000000756)

Organism: Homo sapiens
Publication: PMID 23734575
Annotated as: GO:0002418

The paper describes a full model of immune-itumor interaction. Created by COPASI 4.25 (Build 207)
This model is described in the article: Investigating mathematical models of immuno-interactions with early-stage cancer under an agent-based modelling perspective Grazziela P Figueredo, Peer-Olaf Siebers, Uwe Aickelin Kathleen BMC Bioinformatics 2013, 14(Suppl 6):S6
Abstract: Many advances in research regarding immuno-interactions with cancer were developed with the help of ordinary differential equation (ODE) models. These models, however, are not effectively capable of representing problems involving individual localisation, memory and emerging properties, which are common characteristics of cells and molecules of the immune system. Agent-based modelling and simulation is an alternative paradigm to ODE models that overcomes these limitations. In this paper we investigate the potential contribution of agent-based modelling and simulation when compared to ODE modelling and simulation. We seek answers to the following questions: Is it possible to obtain an equivalent agent-based model from the ODE formulation? Do the outcomes differ? Are there any benefits of using one method compared to the other? To answer these questions, we have considered three case studies using established mathematical models of immune interactions with early-stage cancer. These case studies were re-conceptualised under an agent-based perspective and the simulation results were then compared with those from the ODE models. Our results show that it is possible to obtain equivalent agent-based models (i.e. implementing the same mechanisms); the simulation output of both types of models however might differ depending on the attributes of the system to be modelled. In some cases, additional insight from using agent-based modelling was obtained. Overall, we can confirm that agent-based modelling is a useful addition to the tool set of immunologists, as it has extra features that allow for simulations with characteristics that are closer to the biological phenomena.

Compartments: tumor microenvironment (size 1) NCIT:C94498

Species
- T: initial 1; CL:0001064. tumor cell
- E: initial 1; NCIT:C28241. effector cell
- I: initial 10; UniProt P60568 IL2
- S: initial 0; UniProt P01137 TGFB1. TGF-b

Reactions
1. tumor growth: (nothing) => T
   rate = tumor_microenvironment * growth(a, T)
   GO:0008283
2. tumor death: T => (nothing)
   rate = tumor_microenvironment * td(a, T, k)
   GO:0008219
3. tumor killing: T => (nothing)
   modifier: E (raises the rate)
   rate = tumor_microenvironment * kill(aa, E, T, g2)
   GO:0002419
4. immune death: E => (nothing)
   rate = tumor_microenvironment * u1 * E
   GO:0008219
5. immune stimulation-tumor: (nothing) => E
   modifiers: T (raises the rate), S (lowers the rate)
   rate = tumor_microenvironment * ist(c, T, gamma, S)
   GO:0008283
6. immune stimulation-IL2: (nothing) => E
   modifiers: I, S
   rate = tumor_microenvironment * isil2(p1, E, I, g1, q1, S, q2)
   GO:0008283
7. IL2 loss: I => (nothing)
   rate = tumor_microenvironment * u2 * I
   NCIT:C75947
8. IL2 production: (nothing) => I
   modifiers: E (raises the rate), T (raises the rate), S (lowers the rate)
   rate = tumor_microenvironment * il2p(p3, E, T, g4, alpha, S)
   GO:0001816
9. tumor stimulation: (nothing) => T
   modifier: S (raises the rate)
   rate = tumor_microenvironment * ts(p2, S, T, g3)
   GO:0008283
10. tgfb production: (nothing) => S
   modifier: T (raises the rate)
   rate = tumor_microenvironment * tgfbp(p4, T, theta)
   GO:0001816
11. tgfb loss: S => (nothing)
   rate = tumor_microenvironment * u3 * S
   NCIT:C75947

Functions
- growth(a, T) = a * T
- il2p(p3, E, T, g4, alpha, S) = p3 * E * T / ((g4 + T) * (1 + alpha * S))
- kill(aa, E, T, g2) = aa * E * T / (g2 + T)
- td(a, T, k) = a * T^2 / k
- ist(c, T, gamma, S) = c * T / (1 + gamma * S)
- isil2(p1, E, I, g1, q1, S, q2) = p1 * E * I / (g1 + I) * (p1 - q1 * S / (q2 + S))
- tgfbp(p4, T, theta) = p4 * T^2 / (theta^2 + T^2)
- ts(p2, S, T, g3) = p2 * S * T / (g3 + S)

Parameters
a = 0.18 1; c = 0.035 1; aa = 1 1; g2 = 100000 1; u2 = 10 1; p1 = 0.1245 1; g1 = 2e+07 1; p2 = 0.27 1; g3 = 2e+07 1; u3 = 10 1; alpha = 0.001 1; g4 = 1000 1
gamma = 10 1; u1 = 0.03 1; p3 = 5 1; p4 = 2.84 1; q1 = 10 1; q2 = 0.1121 1; theta = 1e+06 1; k = 1e+10 1